A lipid-related gene of Rattus norvegicus (LIPID MAPS Proteome Database).

Summary: belongs to the 14-3-3 family of proteins; mediates signal transduction via activation of protein kinase C and calcium/calmodulin-dependent protein kinase II [RGD, Feb 2006]
Function: Adapter protein implicated in the regulation of a large spectrum of both general and specialized signaling pathways. Binds to a large number of partners, usually by recognition of a phosphoserine or phosphothreonine motif. Binding generally results in the modulation of the activity of the binding partner. Negatively regulates the kinase activity of PDPK1 (By similarity)
Ptm: Phosphorylated on Ser-59 by protein kinase C delta type catalytic subunit in a sphingosine-dependent fashion
Similarity: Belongs to the 14-3-3 family
Subcellular Location: Cytoplasm.
Subunit: Homodimer (By similarity). Interacts with many nuclear hormone receptors and cofactors including AR, ESR1, ESR2, MC2R, NR3C1, NRIP1, PPARBP and THRA. Interacts with ABL1 (phosphorylated form); the interaction retains it in the cytoplasm. Weakly interacts with CDKN1B. Interacts with ARHGEF28 and CDK16. Interacts with GAB2 (By similarity). Interacts with KCNK18 in a phosphorylation-dependent manner. Interacts with SAMSN1 (By similarity). Interacts with the 'Ser-241' phosphorylated form of PDPK1 (By similarity)
KEGG pathways: Cell cycle; Epstein-Barr virus infection; Hippo signaling pathway; Oocyte meiosis; PI3K-Akt signaling pathway; Viral carcinogenesis
Reactome pathways: Activation of BAD and translocation to mitochondria; Activation of BH3-only proteins; Apoptosis; Intrinsic Pathway for Apoptosis; Membrane Trafficking; Translocation of GLUT4 to the plasma membrane
GO function: sodium channel regulator activity (ISS)
GO process: glucocorticoid catabolic process (IEA); glucocorticoid receptor signaling pathway (IEA); intracellular protein transport (IEA); membrane depolarization during action potential (ISS); negative regulation of dendrite morphogenesis (IEA); positive regulation of transcription, DNA-templated (IEA); regulation of sodium ion transmembrane transporter activity (ISS); regulation of sodium ion transport (ISS); substantia nigra development (IEA)
GO component: cytoplasm (IEA); extracellular vesicular exosome (IEA); plasma membrane (IEA)
Domains: 14-3-3 protein; 14-3-3 protein, conserved site; 14-3-3_domain

Together, these records describe Ywhah, tyrosine 3-monooxygenase/tryptophan 5-monooxygenase activation protein, eta (Rattus norvegicus).